DNA substrates and protein factors required for S-phase checkpoint activation
S-phase checkpoint regulations that preserve replication and chromosome integrity upon dNTP depletion. Michele Giannattasio, et al. Cell Mol Life Sci. 2017;74(13):2361-2380. PMC5487892, Fig. 3

DNA substrates and protein factors required for S-phase checkpoint activation. a High amounts of ssDNA–RPA complexes at stalled forks and primer–template substrates can be induced by uncoupling of leading and lagging strand DNA synthesis, uncoupling between DNA polymerases and MCM DNA helicase, by discontinuous synthesis of the nascent strands, by hyper-priming activity of Polα, unwinding or resection of one of the nascent strands. b Simplified representation of the replication fork and some replisome components. Protein factors shown in yellow are involved in the activation of the Mec1Rad3/ATR–Rad53 Cds1/CHK1 checkpoint pathway following dNTP deprivation. Physical and functional interactions instrumental to checkpoint activation are indicated through arrows and dashed lines, respectively (related to "")

Automatic matches of the figure's words to Homo sapiens gene names (unchecked): DNA2, ETAA1, PCNA, CDC45, MRC1, POLE, RAD17
